Operon: hom to thrB operon
Species: Bacillus subtilis 168
Database: SubtiWiki

Genes in order:
1. hom (BSU_32260): homoserine dehydrogenase (NADPH)
2. thrC (BSU_32250): threonine synthase
3. thrB (BSU_32240): homoserine kinase

Repressed by: codY, thrR, tnrA
